Pathway figure: Iron metabolism, regulatory pathways, and diseases
Paper: Iron, the Essential Micronutrient: A Comprehensive Review of Regulatory Pathways of Iron Metabolism. Adrienn Horváth, et al. Nutrients. 2026 Jan;18(1). PMC12787992, F7
Candidate Homo sapiens genes, from OCR of the figure and alias matching: DMRT1, SLC11A2, CHMP2B, SLC40A1, HAMP, SOAT1, STAT1, STAT2, STAT3, STAT4, STAT6, STAT5A, STAT5B, JAK1, JAK2, JAK3, TYK2, BMP1, BMP2, BMP3, BMP4, BMP5, BMP6, BMP7, BMP8A, BMP8B, BMP10, BMP15, GDF1, GDF2, GDF3, GDF5, GDF6, GDF7, SMAD1, SMAD4, SMAD5, SMAD6, SMAD7, SMAD9, SMAD2, SMAD3

Caption: Summary of iron metabolism, regulatory pathways, and diseases. The figure shows the absorption mechanisms of non-heme and heme iron within the intestinal tract. The co-administration of vitamin C can enhance iron absorption, whereas certain compounds, such as polyphenols, may inhibit this process. Once absorbed, iron binds to transferrin and is transported to the liver via the TfR1 receptor, where it modulates HAMP transcription within the nucleus. The resultant hepcidin subsequently inhibits the liver’s FPN receptor, thereby preventing iron efflux
